Type: synthetic organic, approved drug

Targets:
5-HT1A receptor [HTR1A] (agonist, full agonist; pKi 6.8-6.9; human; PMID 9760039, 8935801, 9732398)
5-HT1B receptor [HTR1B] (agonist, full agonist; pKi 6.2; human; PMID 8935801)
5-HT1D receptor [HTR1D] (agonist, full agonist; pKi 6.4; human; PMID 8935801)
5-ht1e receptor [HTR1E] (agonist, full agonist; pKi 6.4; human; PMID 8935801)
5-HT1F receptor [HTR1F] (agonist, full agonist; pKi 6.9; human; PMID 8935801)
5-HT2A receptor [HTR2A] (antagonist, inverse agonist; pKi 7.6-9.0; human; PMID 8935801, 9732398, 15322733, 12629531, 15102927)
5-HT2A receptor [Htr2a] (antagonist, inverse agonist; pKi 8.9; rat; PMID 9655845)
5-HT2B receptor [HTR2B] (antagonist; pKi 8.0-8.8; human; PMID 9732398, 15322733, 9459568)
5-HT2C receptor [HTR2C] (antagonist, inverse agonist; pKi 7.4-8.7; human; PMID 9732398, 15322733, 12629531, 15102927, 10991983, 10217294)
5-HT5A receptor [Htr5a] (antagonist; pKi 5.3; mouse; PMID 11343685)
5-HT5A receptor [HTR5A] (antagonist; pKi 6.0-6.5; human; PMID 7988681, 11343685)
5-HT6 receptor [HTR6] (antagonist, inverse agonist; pKi 7.8-8.1; human; PMID 8522988, 9730917, 9284367, 15821958)
5-HT6 receptor [Htr6] (antagonist, inverse agonist; pKi 7.5-8.4; rat; PMID 9732398, 8997630, 7680751, 9225298, 9798944, 9730917, 7908055)
5-HT7 receptor [Htr7] (antagonist, inverse agonist; pKi 7.4; mouse; PMID 8394987)
5-HT7 receptor [HTR7] (antagonist, inverse agonist; pKi 7.2-7.8; human; PMID 15821958, 11414657, 9720804)
5-HT7 receptor [Htr7] (antagonist, inverse agonist; pKi 7.2-8.2; rat; PMID 8997630, 7908055, 8394362, 8397408)
α1A-adrenoceptor [ADRA1A] (antagonist; pKi 8.1-8.3; human; PMID 11459121, 32608144)
α1B-adrenoceptor [ADRA1B] (antagonist; pKi 7.4-8.2; human; PMID 11459121, 32608144)
α1D-adrenoceptor [ADRA1D] (antagonist; pKi 7.7; human; PMID 11459121)
D1 receptor [DRD1] (antagonist; pKi 6.9; human; PMID 1826762)
D2 receptor [Drd2] (antagonist; pKi 6.2; rat; PMID 1975644)
D2 receptor [DRD2] (antagonist; pKi 5.8-6.9; human; PMID 8301582, 7907989, 1354163, 8301592, 18308814)
D3 receptor [Drd3] (antagonist; pKi 5.7; rat; PMID 1975644)
D3 receptor [DRD3] (antagonist; pKi 5.2-6.3; human; PMID 8301582, 1354163)
D4 receptor [DRD4] (antagonist; pKi 7.5; human; PMID 8102973)
D5 receptor [DRD5] (antagonist; pKi 6.6; human; PMID 1826762)
H1 receptor [HRH1] (antagonist; pKi 8.8-9.6; human; PMID 8935801, 12629531, 12065734)
H3 receptor [Hrh3] (antagonist; pKi 5.8; rat; PMID 10869375)
H4 receptor [HRH4] (antagonist; pKi 6.2-6.7; human; PMID 11179434, 11561071, 11179436, 15947036)
H4 receptor [Hrh4] (antagonist; pKi 5.5; mouse; PMID 11561071)
H4 receptor [Hrh4] (antagonist; pKi 5.7; rat; PMID 11561071)
Kir3.2 [Kcnj6] (gating inhibitor, antagonist; pEC50 3.8; mouse; PMID 10780978)
M1 receptor [CHRM1] (allosteric modulator, positive; pIC50 7.9; human; PMID 14595031)
M1 receptor [Chrm1] (allosteric modulator, positive; pIC50 7.7; rat; PMID 16959945)

Ligand: clozapine